MNXR104472: Sterol O-acyltransferase (acyl-Coenzyme A: cholesterol acyltransferase) 1

Reaction: R group 2 Coenzyme A homo sapiens + cholesterol = CoA + Cholesterol ester
Not balanced or not checked.
Compounds:
- R group 2 Coenzyme A homo sapiens (MNXM2278; biggM:R2coa_hs), C22H31N7O17P3S*, charge -4, SMILES [*]C(=O)SCCNC(=O)CCNC(=O)[C@H](O)C(C)(C)COP(=O)([O-])OP(=O)([O-])OC[C@H]1O[C@@H](N2C=NC3=C2N=CN=C3N)[C@H](O)[C@@H]1OP(=O)([O-])[O-]
- cholesterol (MNXM726122; chebi:16113), C27H46O, charge 0, SMILES CC(C)CCC[C@@H](C)[C@H]1CC[C@H]2[C@@H]3CC=C4C[C@@H](O)CC[C@]4(C)[C@H]3CC[C@]12C
- CoA (MNXM727276; chebi:57287), C21H32N7O16P3S, charge -4, SMILES CC(C)(COP(=O)([O-])OP(=O)([O-])OC[C@H]1O[C@@H](N2C=NC3=C2N=CN=C3N)[C@H](O)[C@@H]1OP(=O)([O-])[O-])[C@@H](O)C(=O)NCCC(=O)NCCS
- Cholesterol ester (MNXM90954; biggM:xolest_hs), C28H45O2*, charge 0, SMILES [*]C(=O)O[C@H]1CC[C@@]2(C)C(=CC[C@H]3[C@@H]4CC[C@H]([C@H](C)CCCC(C)C)[C@@]4(C)CC[C@@H]32)C1

The same reaction in each source database:
- BiGG SOAT12 (Sterol O-acyltransferase (acyl-Coenzyme A: cholesterol acyltransferase) 1): Coenzyme A + Cholesterol ester = R group 2 Coenzyme A homo sapiens + Chsterol c
- BiGG SOAT12r (Sterol O-acyltransferase (acyl-Coenzyme A: cholesterol acyltransferase) 1): Coenzyme A + Cholesterol ester = R group 2 Coenzyme A homo sapiens + Chsterol c
